Cd22: innate immunity interactions
Curated in InnateDB. Organism: Mus musculus.

Cd22 interacts with Grb2 (physical association). anti tag coimmunoprecipitation, B cell, B-lymphoma cell line, PMID 18024433; anti bait coimmunoprecipitation, B cell, spleen, PMID 10748054; anti bait coimmunoprecipitation, B cell, PMID 11551923
Cd22 interacts with Inpp5d (physical association). anti bait coimmunoprecipitation, B cell, spleen, PMID 10748054
Cd22 interacts with Ptpn6 (physical association). anti bait coimmunoprecipitation, B cell, spleen, PMID 15277237
Cd22 interacts with Ptpn6 (physical association). anti tag coimmunoprecipitation, B cell, B-lymphoma cell line, PMID 18024433; coimmunoprecipitation, T cell, spleen, PMID 15364920; coimmunoprecipitation, B cell, B-cell lymphoma cell, PMID 19150402; anti bait coimmunoprecipitation, B cell, B-lymphoma cell line, PMID 10228003; pull down, B cell, spleen, PMID 10748054
Cd22 physically interacts with Ptprc (physical interaction). surface plasmon resonance, epithelial cell, ovary cell line, PMID 12115612
Complex of 3 interactors (physical association). pull down, B cell, spleen, PMID 10748054
Complex of 5 interactors (physical association). anti bait coimmunoprecipitation, B cell, spleen, PMID 10748054
Lcp2 interacts with Cd22 (physical association). anti bait coimmunoprecipitation, B cell, B-lymphoma cell line, PMID 15668918; anti tag coimmunoprecipitation, B cell, B-lymphoma cell line, PMID 15668918
Lyn interacts with Cd22 (physical association). coimmunoprecipitation, B cell, B-cell lymphoma cell, PMID 19150402; anti bait coimmunoprecipitation, B cell, B-lymphoma cell line, PMID 10228003
PTPN6 interacts with Cd22 (physical association). pull down, T cell, thymus lymphoma cell line, PMID 15364920; anti bait coimmunoprecipitation, B cell, B-lymphoblastoid cell line, PMID 11551923
SH2D1A interacts with Cd22 (physical association). coimmunoprecipitation, B cell, B-cell lymphoma cell, PMID 19150402
Sh2d1a interacts with Cd22 (physical association). coimmunoprecipitation, B cell, spleen, PMID 19150402
Shc1 interacts with Cd22 (physical association). anti bait coimmunoprecipitation, B cell, spleen, PMID 10748054